1-acylglycero-3-phospho-L-serine
================================

SwissLipids class SLM:000001167.
Abbreviation: LPS
Synonyms: Lysophosphatidylserine
Parent class: Monoacylglycero-3-phospho-L-serine
Formula: C7H12NO9PR
SMILES: [NH3+][C@@H](COP([O-])(=O)OCC(O)COC([*])=O)C([O-])=O
ChEBI: CHEBI:78213
Subclasses: 1-acyl-sn-glycero-3-phospho-L-serine
Lipid structures in the class: 64